A compound

Properties
  Formula: C15H21N3O15
  Exact mass: 483.0973
  Mol weight: 483.34

This compound is Karakin.
KEGG compound C08495
Also called: Endecaphillin A; beta-D-Glucopyranose, 1,2,6-tris(3-nitropropanoate)

Cross-references
  CAS: 1400-11-9
  PubChem: 10688
  KNApSAcK: C00001543
  NIKKAJI: J92.792I
